Molecular mechanism, regulation, and therapeutic targeting of the STAT3 signaling pathway in esophageal cancer (Review)
Molecular mechanism, regulation, and therapeutic targeting of the STAT3 signaling pathway in esophageal cancer (Review). Rui-Jie Ma, et al. Int J Oncol. 2022 Sep;61(3):105. PMC9339493, F2

Several signaling pathways are closely related to STAT3. The canonical STAT3 signaling pathway is the JAK/STAT3 pathway, which can receive signals from cytokines or growth factors and transmits these signals to the nucleus to regulate downstream genes. Additionally, the COX2/PGE2/STAT3 pathways play a role in modifying the phosphorylation of STAT3. Wnt1 can inactivate the destruction complex for β-catenin transfer into the nucleus and form a complex with TCF-4, through binding of the TBE to the promoter region of STAT3, thereby increasing the transcription of STAT3. Wnt2/FZD2 phosphorylate STAT3 directly at Tyr705 to activate STAT3 signaling. STAT3, signal transducer and activator of transcription 3; COX2, cyclooxygenase-2; PGE2, prostaglandin E2; TCF-4, T-cell factor-4; TBE, TCF-4 binding element.

Candidate Homo sapiens genes, from OCR of the figure and alias matching: MT-CO2, STAT3, FZD2, WNT2, CTNNB1, WNT1, APC
